Adgrg6 (MGI:MGI:1916151)
GO-CAM causal activity model. Organism: Mus musculus.

Other statements:
- Adgrg6 (located in cell surface) [sequence orthology: GO_REF:0000008]
- Adgrg6 (located in cytoplasm) [sequence orthology: PMID 15189448]
- Adgrg6 (located in plasma membrane) [sequence orthology: PMID 15189448]